MNXR134818: FACOAL160(ISO)

Reaction: diphosphate + fa6coa + AMP = fa6 + ATP + CoA
Not balanced or not checked.
Compounds:
- diphosphate (MNXM11; chebi:33019), HO7P2, charge -3, SMILES [H]OP(=O)([O-])OP(=O)([O-])[O-]
- fa6coa (MNXM5746; seedM:cpd11441)
- AMP (MNXM728294; chebi:456215), C10H12N5O7P, charge -2, SMILES NC1=NC=NC2=C1N=CN2[C@@H]1O[C@H](COP(=O)([O-])[O-])[C@@H](O)[C@H]1O
- fa6 (MNXM3273; seedM:cpd11440)
- ATP (MNXM3; chebi:30616), C10H12N5O13P3, charge -4, SMILES NC1=NC=NC2=C1N=CN2[C@@H]1O[C@H](COP(=O)([O-])OP(=O)([O-])OP(=O)([O-])[O-])[C@@H](O)[C@H]1O
- CoA (MNXM727276; chebi:57287), C21H32N7O16P3S, charge -4, SMILES CC(C)(COP(=O)([O-])OP(=O)([O-])OC[C@H]1O[C@@H](N2C=NC3=C2N=CN=C3N)[C@H](O)[C@@H]1OP(=O)([O-])[O-])[C@@H](O)C(=O)NCCC(=O)NCCS
EC numbers: 6.2.1.3 (long-chain-fatty-acid--CoA ligase)

The same reaction in each source database:
- ModelSEED rxn05250 (FACOAL160(ISO); fatty-acid--CoA ligase (Iso-C16:0)): ATP + CoA + fa6 = PPi + AMP + fa6coa
